Pathway figure: Pathways leading from ssDNA-bound RPA to the recruitment of an error-prone polymerase η, ι, K or Rev1 for bypass of a potential template lesion
Paper: Network architecture of signaling from uncoupled helicase-polymerase to cell cycle checkpoints and trans-lesion DNA synthesis. Kurt W. Kohn, et al. Cell Cycle. ;8(14):2281-2299. PMC4018747, Figure 4
Possible Homo sapiens genes, matched automatically to the figure's text: ATRIP, ATR, POLN, POLI, POLK, REV1, RPA2, RAD18, PCNA

Caption: Pathways leading from ssDNA-bound RPA to the recruitment of an error-prone polymerase η, ι, κ or Rev1 for bypass of a potential template lesion. The pathway leading from RPA to monoubiquitination of PCNA is highlighted red, and the subsequent steps leading to polymerase switching and trans-lesion synthesis are highlighted blue. Possible influences from ATR and Claspin are also shown. (See text and Annotations for more detailed descriptions).
